Caption: The Ehrlich pathway in S accharomyces cerevisiae. Phenylalanine is converted into 2-phenylethanol in the Ehrlich pathway. The biosynthetic pathway of 2-phenylethanol consists of three steps: Phenylalanine is deaminated to phenylpyruvate by transaminases (encoded by ARO8 and ARO9). Next, phenylpyruvate is decarboxylated and converted into 2-phenylacetaldehyde by decarboxylase (encoded by ARO10). Finally, alcohol dehydrogenases (e.g., Adh1p) reduces 2-phenylacetaldehyde to 2-phenylethanol. The genes encoding enzymes that catalyze each step are indicated. The transcriptional activator Aro80p induces the transcription of ARO9 and ARO10. ARO8 is constitutively expressed and not affected by Aro80p.
Paper: Isolation and analysis of a sake yeast mutant with phenylalanine accumulation. Akira Nishimura, et al. J Ind Microbiol Biotechnol. 2022 May;49(3):kuab085. PMC9142190, F1
Pathway figure: Isolation and analysis of a sake yeast mutant with phenylalanine accumulation
